CACNA1D (Homo sapiens): relations recorded in Comparative Toxicogenomics Database

CACNA1D is affected by 17beta-estradiol [PMID 19619570]; 2,3,7,8-tetrachlorodibenzodioxine [PMID 19619570, 22903824, 33387578]; 2-palmitoylglycerol [PMID 37199045]; Aflatoxin B2 alpha [PMID 30157460]; BKM120 [PMID 36139627]; Glyphosate [PMID 31295307]; MeIQx [PMID 20816883]; N(alpha)-methyl-L-tryptophan [PMID 31054353]; N-Nitrosopyrrolidine [PMID 32234424]; O-methyleugenol [PMID 32234424]; aflatoxin B1 [PMID 30157460]; all-trans-retinoic acid [PMID 21934132]; arsenite(3-) [PMID 23974009]; benzo[a]pyrene [PMID 22316170, 27901495, 30157460, 32234424, 34015484]; benzo[e]pyrene [PMID 30157460]; bis(2-ethylhexyl) phthalate [PMID 31163220]; bisphenol A [PMID 31601247]; butanal [PMID 26079696]; cisplatin [PMID 27392435]; deoxynivalenol [PMID 23792671]; fulvestrant [PMID 31601247]; methapyrilene [PMID 30157460]; nickel atom [PMID 24768652]; pesticide [PMID 28396702]; silicon dioxide [PMID 25895662].
CACNA1D is affected by sodium arsenite [PMID 29319823]; sotorasib [PMID 36139627]; tebuconazole [PMID 30458266]; trametinib [PMID 36139627]; triclosan [PMID 30510588]; tris(2-butoxyethyl) phosphate [PMID 29024780]; valproic acid [PMID 28001369, 29154799, 29501571].